A human signalling or metabolic network element (an asterisk marks a variant)

## Definition
K1 -> PI3K

## Steps
1) K1 activates PI3K (PIK3CA, PIK3CB, PIK3CD).

## Perturbants
- K21669 (K1)  K1; KSHV protein K1

## Genes
- PIK3CA; phosphatidylinositol-4,5-bisphosphate 3-kinase catalytic subunit alpha (GeneID 5290)
- PIK3CB; phosphatidylinositol-4,5-bisphosphate 3-kinase catalytic subunit beta (GeneID 5291)
- PIK3CD; phosphatidylinositol-4,5-bisphosphate 3-kinase catalytic subunit delta (GeneID 5293)

The network described above: KSHV K1 to PI3K signaling pathway
KEGG network element N00159, Homo sapiens
Type: Pathogen

## Network maps
- PI3K signaling (cancer) (nt06214)
- Kaposi sarcoma-associated herpesvirus (KSHV) (nt06164)

## Pathways
- Kaposi sarcoma-associated herpesvirus infection (hsa05167)

## Diseases
- Kaposi sarcoma (H00041)

## References
- Sousa-Squiavinato AC et al. Biology and oncogenicity of the Kaposi sarcoma herpesvirus K1 protein. Rev Med Virol 25:273-85 (2015) doi:10.1002/rmv.1843
- Abere B and Schulz TF. KSHV non-structural membrane proteins involved in the activation of intracellular signaling pathways and the pathogenesis of Kaposi's sarcoma. Curr Opin Virol 20:11-19 (2016) doi:10.1016/j.coviro.2016.07.008
- Wang L et al. Immortalization of primary endothelial cells by the K1 protein of Kaposi's sarcoma-associated herpesvirus. Cancer Res 66:3658-66 (2006) doi:10.1158/0008-5472.CAN-05-3680
